4-methoxybenzoate monooxygenase (O-demethylating)
KEGG ortholog K22553
Symbol: CYP199A2
EC: 1.14.99.15

## Reactions catalysed
4-Methoxybenzoate + Reduced acceptor + Oxygen <=> 4-Hydroxybenzoate + Formaldehyde + Acceptor + H2O (R01306)

## Pathways
Benzoate degradation (map00362)
Microbial metabolism in diverse environments (map01120)

## Functional classification
KEGG Orthology (KO) > Brite Hierarchies > Protein families: metabolism > Cytochrome P450
Enzymes > 1. Oxidoreductases > 1.14  Acting on paired donors, with incorporation or reduction of molecular oxygen > 1.14.99  Miscellaneous > 1.14.99.15  4-methoxybenzoate monooxygenase (O-demethylating)
Cytochrome P450 > Cytochrome P450, bacteria type > CYP199 family

## Cross-references
COG: COG2124
GO: 0018690

## References
Bell SG et al. Cytochrome P450 enzymes from the metabolically diverse bacterium Rhodopseudomonas palustris. Biochem Biophys Res Commun 342:191-6 (2006) PMID:16472768
